Organism: Schizosaccharomyces pombe 972h-

Components:
gem6 (Uncharacterized protein new12, UniProt G2TRK8)
gem7 (Gem-associated protein 7 homolog, UniProt G2TRR1)
yip11 (SMN complex subunit yip11/gem2, UniProt P0CU08)
smn1 (SMN complex subunit smn1, UniProt Q09808)
gem8 (Uncharacterized protein C16H5.15, UniProt Q9USY8)

Evidence: biological system reconstruction evidence based on inference from background scientific knowledge used in manual assertion (ECO:0005547)
References: PMID 33754639, PMID 37664592

Complex: Survival motor neuron complex
Complex Portal accession: CPX-25739

Molecular chaperone that plays a catalyst role in the assembly of small nuclear ribonucleoproteins (snRNPs), the building blocks of the spliceosome, thus playing an important role in the splicing of cellular pre-mRNAs.

Properties: SMN anti-parallel glycine–zipper dimers lead to the formation of higher order oligomers

Gene Ontology: SMN complex (GO:0032797); spliceosomal snRNP assembly (GO:0000387)